a cis,cis-delta3,21-C40:2-[acp] (cpd28423) in ModelSEED biochemistry

formula C54H100N3O9PR2S, charge 0; SMILES *[NH2+][C@@H](COP(=O)([O-])OCC(C)(C)[C@@H](O)C(=O)NCCC(=O)NCCSC(=O)C/C=C\CCCCCCCCCCCCCCCCCC/C=C\CCCCCCCCCCCCCCCC)C(*)=O

Synonyms: cis-cis-D3-21-C40-2-ACPs

MetaCyc cis-cis-D3-21-C40-2-ACPs

Formed in:
- a trans-delta2-cis-delta21-C40:2-[acp] <=> a cis,cis-delta3,21-C40:2-[acp] (rxn26675)
Consumed in:
- Malonyl-acyl-carrierprotein- + a cis,cis-delta3,21-C40:2-[acp] <=> CO2 + Holo-ACP-Synthases + a cis,cis-delta5,23-3-oxo-C42:2-[acp] (rxn26698, EC 2.3.1.179)
- Malonyl-acyl-carrierprotein- + a cis,cis-delta3,21-C40:2-[acp] <=> CO2 + ACP + a cis,cis-delta5,23-3-oxo-C42:2-[acp] (rxn40758)